# COP9 signalosome
Organism: Homo sapiens
Source: HGNC, mainclass

Members (9):
- COPS2, COPS3, COPS4, COPS5, COPS6, COPS7A, COPS7B, COPS8, GPS1